Reaction: 2 H+ + 2-C-Methyl-D-erythritol 2,4-cyclodiphosphate <-> H2O + 1-Hydroxy-2-methyl-2-butenyl 4-diphosphate (SABIO-RK)